Pathway figure: A model depicting the predicted roles of RgsA
Paper: RgsA Attenuates the PKA Signaling, Stress Response, and Virulence in the Human Opportunistic Pathogen Aspergillus fumigatus. Hnin Phyu Lwin, et al. Int J Mol Sci. 2019 Nov;20(22):5628. PMC6888639, Figure 7
Automatic matches of the figure's words to Homo sapiens gene names (unchecked): ATF7, NMUR1, BUB1B

Caption: A model depicting the predicted roles of RgsA. RgsA negatively regulates the cAMP-PKA signaling pathway and stress-activated signaling pathway. This is predicted to be accomplished by RgsA’s role in attenuating the target heterotrimeric G proteins. The lack of RgsA leads to the accelerated and prolonged activation of the target G proteins; thus, enhanced activation of the cAMP-PKA signaling pathway and stress-activated signaling pathway, which in turn leads to increased production of GT, enhanced virulence, and an elevated oxidative stress response. In contrast, polysaccharide breakdown activity may be inhibited by the lack of rgsA.
